ZCCHC10 (zinc finger, CCHC domain containing 10)
Signalling relations curated in SPIKE. Organism: Homo sapiens.

Interacts with: STAC3 (IP) [PMID 16189514]; CCR5 (Y2H) [PMID 17145710]; EEF1A1 (IP) [PMID 16169070]; PIN1 (IP) [PMID 16169070, 16713569]; PSME3 (IP) [PMID 16189514, 16713569]; TP53 (IP) [PMID 16169070, 16713569]; DPPA2 (IP) [PMID 16189514]; LUC7L2 (IP) [PMID 16169070]; MAD1L1 (IP) [PMID 16713569]; THAP1 (IP) [PMID 16189514, 16713569]